Lipoteichoic acid biosynthesis in Leuconostoc mesenteroides subsp. mesenteroides ATCC 8293
Subsystem of Koduru2022 - Leuconostoc mesenteroides subsp. mesenteroides ATCC 8293 (BioModels MODEL2311240001), a genome-scale metabolic model of Leuconostoc mesenteroides subsp. mesenteroides ATCC 8293. It holds 6 reactions and 10 genes.

reaction | equation | compartment | EC | gene rule | PMID
LTA lump reaction | Glycerol 3-phosphate + 15 Water + 0.015 Phosphatidylglycerophosphate (Ecoli) -> 0.015 L. mesenteroides Diacylglycerol + (Glycerophosphate)16 | cytoplasm | 2.7.8.18 | LEUM_RS06820 or LEUM_RS00220 or LEUM_RS01900 | -
1,2-diacylglycerol 3-glucosyltransferase (LPL specific) | 0.001 L. mesenteroides Diacylglycerol + UDPglucose <-> Proton + 0.001 L. meseneroides monoglucosyl diacylglycerol + Uridine diphosphate | cytoplasm | 2.4.1.157 | LEUM_RS01885 and LEUM_RS01880 | -
1,2-diacylglycerol 3-glucosyltransferase (LPL specific) | 0.001 L. mesenteroides Diacylglycerol + 2 UDPglucose <-> 0.001 L. mesenteroides diglucosyl diacylglycerol + 2 Proton + 2 Uridine diphosphate | cytoplasm | 2.4.1.157 | LEUM_RS01885 and LEUM_RS01880 | -
LTA lump reaction | 6.08 D-Alanine + 0.001 L. mesenteroides diglucosyl diacylglycerol + (Glycerophosphate)16 + 9.76 UDPgalactose -> 0.001 lipoteichoic acid (n=25, LPL specific) + Water + 9.76 Uridine diphosphate | cytoplasm | 2.7.8.20 | LEUM_RS06820 or LEUM_RS00220 or LEUM_RS01900 | -
D-Alanine lipoteichoic acid ligase | 0.01 lipoteichoic acid (n=25, LPL specific) + 6 D-Alanine + 6 Adenosine triphosphate -> 0.01 LTAala_LME + 6 Adenosine diphosphate + 6 Phosphate | cytoplasm | 6.3.2.16 | dltA [LEUM_RS08850] and dltB [LEUM_RS08845] and dltC [LEUM_RS08840] and dltD [LEUM_RS08835] | -
Glucose lipoteichoic acid ligase | 0.01 lipoteichoic acid (n=25, LPL specific) + 25 UDPglucose -> 0.01 LTAglc_LME + 25 Proton + 25 Uridine diphosphate | cytoplasm | - | LEUM_RS00055 | -